MNXR195579: D Tagatose exchange

Reaction: keto-D-tagatose (MNXM1364100) [side 1] = keto-D-tagatose (MNXM1364100) [side 2]
Mass and charge balanced. Transport between compartments.

The same reaction in each source database:
- BiGG EX_tag__D_e (D Tagatose exchange): D-Tagatose [model boundary] = D-Tagatose [extracellular]
- BiGG TAGAT_Dt (D-tagatose uptake via diffusion): D-Tagatose [cytosol] = D-Tagatose [extracellular]
- BiGG TAGtex (D Tagatose transport via diffusion extracellular to periplasm): D-Tagatose [periplasm] = D-Tagatose [extracellular]
- VMH TAGAT_Dt: D-tagatose [extracellular] => D-tagatose [cytosol]
- VMH TAGAT_Dtex: D-tagatose [extracellular] => D-tagatose [periplasm]
